A KEGG ortholog group

Name of this ortholog: antitoxin YokJ
KEGG ortholog K21490
Symbol: yokJ

Genes in model organisms:
* Bacillus subtilis subsp. subtilis 168: yokJ
